Pathway figure: Yeast pathway map of nucleotide degradation and ribose salvage
Paper: Nucleotide degradation and ribose salvage in yeast. Yi-Fan Xu, et al. Mol Syst Biol. 2013;9:665-665. PMC4039369, F1
Candidate Homo sapiens genes, from OCR of the figure and alias matching: ATG7, PGM3, TK2, TAL1, TPI1

Caption: Yeast pathway map of nucleotide degradation and ribose salvage. The pathway begins with the degradation of RNA. In starvation, this is triggered by macroautophagy (ribophagy). The resulting nucleotides are degraded into nucleosides except for AMP, which is first converted to IMP (). Purine nucleosides are then converted into ribose-1-phosphate and base, whereas pyrimidines are hydrolyzed into ribose and base. Both ribose and ribose-1-phosphate are converted into ribose-5-phosphate, which enters the nonoxidative branch of PPP. Gene annotations that are taken from definitive prior literature are shown in black; those confirmed by experiments in this study are shown in blue, and those newly assigned in this study are shown in red. Incorrect and missing annotations in the current genome scale metabolic model () (http://www.comp-sys-bio.org/yeastnet/) are listed in . The enzyme converting ribose to R5P remains unclear. G6P, glucose-6-phosphate; FBP, fructose-1,6-bisphosphate; GAP, glyceraldehyde-3-phosphate; DHAP, dihydroxyacetone phosphate; R5P, ribose-5-phosphate; X5P, xylulose-5-phosphate; Ru5P, ribulose-5-phosphate; E4P, erythrose-4-phosphate.
